One subsystem of iECNA114_1301, a genome-scale metabolic model of Escherichia coli NA114: 2 reactions and 1 gene.
The model file names no subsystems; reactions are grouped by the subsystem or pathway that their identifiers have in BiGG, VMH, KEGG or MetaCyc, so a group may be only a fragment of its pathway.

- ATP + Nicotinate D-ribonucleoside => ADP + H+ + Nicotinate D-ribonucleotide in the cytosol. Nicotinate D-ribonucleotide synthase (ATP) (EC 2.7.1.173), encoded by ECNA114_4081.
- H2O + NMN => Phosphate + N Ribosylnicotinamide in the cytosol. Nicotinamide ribonucleotide phosphohydrolase (EC 3.1.3.5, 3.1.3.-), encoded by ECNA114_4081.

Subsystem: NAD Metabolism